RHEA:39099: 3-oxodecanedioyl-CoA + CoA = octanedioyl-CoA + acetyl-CoA

Left side:
- 3-oxodecanedioyl-CoA [3-oxodecanedioyl-CoA(5−)]: CHEBI:76349; formula C31H45N7O20P3S, charge -5; SMILES CC(C)(COP(=O)([O-])OP(=O)([O-])OC[C@H]1O[C@@H](n2cnc3c(N)ncnc32)[C@H](O)[C@@H]1OP(=O)([O-])[O-])[C@@H](O)C(=O)NCCC(=O)NCCSC(=O)CC(=O)CCCCCCC(=O)[O-]
- CoA [coenzyme A(4−)]: CHEBI:57287; formula C21H32N7O16P3S, charge -4; SMILES CC(C)(COP(=O)([O-])OP(=O)([O-])OC[C@H]1O[C@@H](n2cnc3c(N)ncnc32)[C@H](O)[C@@H]1OP(=O)([O-])[O-])[C@@H](O)C(=O)NCCC(=O)NCCS
Right side:
- octanedioyl-CoA [octanedioyl-CoA(5−)]: CHEBI:76317; formula C29H43N7O19P3S, charge -5; SMILES CC(C)(COP(=O)([O-])OP(=O)([O-])OC[C@H]1O[C@@H](n2cnc3c(N)ncnc32)[C@H](O)[C@@H]1OP(=O)([O-])[O-])[C@@H](O)C(=O)NCCC(=O)NCCSC(=O)CCCCCCC(=O)[O-]
- acetyl-CoA [acetyl-CoA(4−)]: CHEBI:57288; formula C23H34N7O17P3S, charge -4; SMILES CC(=O)SCCNC(=O)CCNC(=O)[C@H](O)C(C)(C)COP(=O)([O-])OP(=O)([O-])OC[C@H]1O[C@@H](n2cnc3c(N)ncnc32)[C@H](O)[C@@H]1OP(=O)([O-])[O-]
Reaction SMILES (left to right): CC(C)(COP(=O)([O-])OP(=O)([O-])OC[C@H]1O[C@@H](N2C=NC3=C2N=CN=C3N)[C@H](O)[C@@H]1OP(=O)([O-])[O-])[C@@H](O)C(=O)NCCC(=O)NCCSC(=O)CC(=O)CCCCCCC(=O)[O-].CC(C)(COP(=O)([O-])OP(=O)([O-])OC[C@H]1O[C@@H](N2C=NC3=C2N=CN=C3N)[C@H](O)[C@@H]1OP(=O)([O-])[O-])[C@@H](O)C(=O)NCCC(=O)NCCS>>CC(C)(COP(=O)([O-])OP(=O)([O-])OC[C@H]1O[C@@H](N2C=NC3=C2N=CN=C3N)[C@H](O)[C@@H]1OP(=O)([O-])[O-])[C@@H](O)C(=O)NCCC(=O)NCCSC(=O)CCCCCCC(=O)[O-].CC(=O)SCCNC(=O)CCNC(=O)[C@H](O)C(C)(C)COP(=O)([O-])OP(=O)([O-])OC[C@H]1O[C@@H](N2C=NC3=C2N=CN=C3N)[C@H](O)[C@@H]1OP(=O)([O-])[O-]
Status: approved, chemically balanced.

Literature: PMID:24075987, PMID:3707982
